iCstr1115FB23 (BioModels MODEL2304270002): Arginine and proline metabolism
Organism: Corynebacterium striatum
21 reactions and 8 genes.

- 4-Aminobutanal + H2O + NADP+ <-> 4-Aminobutanoate + 2 H+ + NADPH in the default. 4-Aminobutyraldehyde:NAD+ oxidoreductase (EC 1.2.1.3), encoded by I6I72_RS07485 or exaC.
- 4-Aminobutanal + H2O + NAD+ -> 4-Aminobutanoate + 2 H+ + NADH in the default. Aminobutyraldehyde dehydrogenase (EC 1.2.1.-, 1.2.1.19, 1.2.1.3), encoded by I6I72_RS07485 or exaC.
- L-Arginine + H2O -> L_Ornithine + Urea in the default. Arginase (EC 3.5.3.1), no gene assigned.
- L-Arginine + Pyruvate <-> 2-Oxoarginine + L-Alanine in the default. L Arginine pyruvate transaminase (EC 2.6.1.84), no gene assigned.
- Trans 4 Hydroxy L proline + NAD+ <-> L 1 Pyrroline 3 hydroxy 5 carboxylate + 2 H+ + NADH in the default. Trans-4-Hydroxy-L-proline:NAD+ 5-oxidoreductase Arginine and proline metabolism EC:1.5.1.2 (EC 1.5.1.12), encoded by I6I72_RS08875.
- L 1 Pyrroline 3 hydroxy 5 carboxylate + 2 H2O + NAD+ -> L erythro 4 Hydroxyglutamate + H+ + NADH in the default. L-1-pyrroline-3-hydroxy-5-carboxylate dehydrogenase (EC 1.2.1.88, 1.5.1.12), encoded by I6I72_RS08875.
- L 4 Hydroxyglutamate semialdehyde + H2O + NAD+ <-> L erythro 4 Hydroxyglutamate + 2 H+ + NADH in the default. 4HGLSD (EC 1.2.1.88), encoded by I6I72_RS08875.
- L 1 Pyrroline 3 hydroxy 5 carboxylate + H2O + H+ <-> L 4 Hydroxyglutamate semialdehyde in the default. PHCHGS, no gene assigned.
- H+ + Ornithine -> CO2 + Putrescine in the default. Ornithine Decarboxylase (EC 4.1.1.17), encoded by I6I72_RS04995.
- Acetyl-CoA + Putrescine -> N Acetylputrescine + CoA + H+ in the default. Putrescine acetyltransferase (EC 2.3.1.57), no gene assigned.
- N Acetylputrescine + H2O + O2 -> Hydrogen peroxide + N4 Acetylaminobutanal + Ammonium in the default. N acetylputrescine oxygen oxireductase  deaminating (EC 1.4.3.4), encoded by I6I72_RS03555.
- H2O + N4 Acetylaminobutanal + NAD+ -> 4 Acetamidobutanoate + 2 H+ + NADH in the default. N4 AcetylaminobutanalNAD oxidoreductase (EC 1.2.1.3), encoded by I6I72_RS07485 or exaC.
- 4 Acetamidobutanoate + H2O -> 4-Aminobutanoate + Acetate in the default. 4 acetamidobutyrate deacetylase (EC 3.5.1.63), no gene assigned.
- L-Glutamate 5-semialdehyde -> 1-Pyrroline-5-carboxylate + H2O + H+ in the default. L-glutamate 5-semialdehyde dehydratase (spontaneous), spontaneous (no gene).
- 1-Pyrroline-5-carboxylate + 2 H2O + NAD+ -> L-Glutamate + H+ + NADH in the default. 1-pyrroline-5-carboxylate dehydrogenase (EC 1.2.1.88, 1.5.1.12), encoded by I6I72_RS08875.
- ATP + L-Glutamate -> ADP + L-Glutamate 5-phosphate in the default. Glutamate 5-kinase (EC 2.7.2.11), encoded by proB.
- L-Glutamate 5-phosphate + H+ + NADPH -> L-Glutamate 5-semialdehyde + NADP+ + Phosphate in the default. Glutamate-5-semialdehyde dehydrogenase (EC 1.2.1.41), encoded by I6I72_RS10680.
- L-Glutamate 5-semialdehyde + H2O + NAD+ -> L-Glutamate + 2 H+ + NADH in the default. PUTA3 (EC 1.2.1.88, 1.5.1.12), encoded by I6I72_RS08875.
- 1-Pyrroline-5-carboxylate + 2 H+ + NADPH -> NADP+ + L-Proline in the default. Pyrroline-5-carboxylate reductase (EC 1.5.1.2), encoded by proC.
- FAD + L-Proline -> 1-Pyrroline-5-carboxylate + FADH2 + 3 H+ in the default. Proline dehydrogenase (EC 1.5.-.-, 1.5.99.8), encoded by I6I72_RS08875.
- 1-Pyrroline-5-carboxylate + 2 H+ + NADH -> NAD+ + L-Proline in the default. Pyrroline-5-carboxylate reductase(nadh) (EC 1.5.1.2, 1.5.99.8), encoded by proC.